Carbofuran: biotransformation pathway (enviPath, Eawag-Soil (single-step))

14C-Carbofuran was microbially transformed in the four soils to several minor known (Carbofuran-phenol and Carbofuran-3-keto) and unknown metabolites followed by rapid mineralisation to carbon dioxide (19.5-61.7% after 56 days). The amount bound residue reached a max level of 35.8-62.9%.

Transformation steps:
1. Carbofuran (CC1(C)CC2=CC=CC(=C2O1)OC(=O)NC) => 3-Hydroxycarbofuran (CC1(C)C(C2=CC=CC(=C2O1)OC(=O)NC)O)
2. Carbofuran (CC1(C)CC2=CC=CC(=C2O1)OC(=O)NC) => Carbofuran-7-phenol (CC1(C)CC2=CC=CC(=C2O1)O)
3. 3-Hydroxycarbofuran (CC1(C)C(C2=CC=CC(=C2O1)OC(=O)NC)O) => 3-Ketocarbofuran (CC1(C)C(=O)C2=CC=CC(=C2O1)OC(=O)NC)